# H2BC11
Type: protein
Organism: Homo sapiens
Identifier: P06899
Protein name: Histone H2B type 1-J

Targets:
H2BC11 is a component of CENP-A nucleosome (complex). PMID 23324462
H2BC11 is a component of Nucleosome_H2A.Z.1 variant (complex). PMID 24311584
H2BC11 is a component of Nucleosome_H2A.Z.2 variant (complex). PMID 24311584
H2BC11 is a component of Nucleosome_H3.1 variant (complex). PMID 21812398
H2BC11 is a component of Nucleosome_H3.1t variant (complex). PMID 20498094
H2BC11 is a component of Nucleosome_H3.3 variant (complex). PMID 15776021